Regulon: GcvA regulon
Species: Edwardsiella tarda EIB202
Database: RegPrecise 3
Biological process: Glycine metabolism
Effector: Glycine
Regulator family: LysR
Regulator locus tag: ETAE_0719
Regulog: GcvA - Enterobacteriales
Regulator type: Transcription factor
Regulation mode: dual
Size: 4 genes in 2 operons
Method: comparative genomics reconstruction; positions are relative to the first gene's start codon

Regulated operons:
- gcvA. Site: ATAAAAAAAACTAAT at -67 (score 5.4). Genes: gcvA (ETAE_0719): Glycine cleavage system transcriptional activator GcvA.
- gcvT-gcvH-gcvP. Sites: GTGAAATATTCTAAT at -349 (score 4.8); ATTAGTTTTTCTCAT at -316 (score 4.2). Genes: gcvT (ETAE_2941): Aminomethyltransferase (glycine cleavage system T protein) (EC 2.1.2.10); gcvH (ETAE_2940): Glycine cleavage system H protein; gcvP (ETAE_2939): Glycine dehydrogenase [decarboxylating] (glycine cleavage system P protein) (EC 1.4.4.2).
